Organism: Homo sapiens
Source: UniProt keyword, keyword

Members (6):
BCL7B, KRT6A, MICU1, NACA, SART1, TXN

Category: Allergen